Pathway: AMP biosynthesis via de novo pathway
Organism: Mycobacterium tuberculosis (strain ATCC 25177 / H37Ra)

Class: Purine metabolism

Sub-pathway: AMP from IMP
Step 1 of 2: Adenylosuccinate synthetase, gene purA (MRA_0366), UniProt A5TZ84, EC 6.3.4.4
  IMP + L-aspartate + GTP = N(6)-(1,2-dicarboxyethyl)-AMP + GDP + phosphate + 2 H(+) [RHEA:15753]
  Cofactors: Mg(2+)
  Location: Cytoplasm
  Evidence for the pathway: by sequence model
